# Stat1 (signal transducer and activator of transcription 1)

Organism: Mus musculus
Source: PhosphoSitePlus regulatory sites

Modified sites with a known effect (7):
- R31 monomethylation: DSFPMEIrQYLAQWL | domain STAT_int | function: molecular association, regulation | process: transcription, induced | protein binding: PIAS1 (disrupted); PTPN2 (induced) | note: modulates the duration of STAT1 Y701 phosphorylation | PMID 12171910
- K110 ubiquitylation: MIIYNCLkEERKILE | process: transcription, induced | PMID 32814877
- K379 ubiquitylation: NTVKGFRkFNILGTH | domain STAT_bind | function: molecular association, regulation | process: transcription, inhibited | other binding: DNA (disrupted) | note: ubiquitylation promotes dephosphorylation of STAT1/STAT2, and negatively regulates antiviral responses | PMID 29242538
- Y701 phosphorylation: DDPKRTGyIKTELIS | function: protein degradation; molecular association, regulation; activity, inhibited; phosphorylation; activity, induced; sumoylation; ubiquitination; intracellular localization | process: endocytosis, induced; carcinogenesis, inhibited; apoptosis, induced; autophagy, inhibited; transcription, induced; transcription, inhibited; cell growth, altered | other binding: DNA (induced) | note: Tyr701 and Thr748 phosphorylation are requiredfor LPS-induced TLR4 endocytosis | PMID 11226159; 12640464; 17255531; 17346795; 18574148; 18941537; 21636857; 31896593; 32209571; 33125792; 33504618; 33574087; 33941660; 34303919; 34753772; 38195702; 38621137
- S708 phosphorylation: YIKTELIsVSEVHPS | process: transcription, altered | PMID 17332413
- S727 phosphorylation: TDNLLPMsPEEFDEM | domain STAT1_TAZ2bind | function: activity, induced; sumoylation; protein degradation; molecular association, regulation; activity, inhibited; phosphorylation | process: cell cycle regulation; cell growth, inhibited; cell motility, induced; apoptosis, induced; transcription, induced; signaling pathway regulation; transcription, altered; cell differentiation, induced; transcription, inhibited; cell growth, altered | protein binding: BTRC (induced) | other binding: DNA (induced) | PMID 11226159; 12671680; 12748197; 14670297; 17255531; 17346795; 18378670; 18941537; 21636857; 23352233; 32253245; 34124936; 34303919; 34560245; 34569651; 35394840; 37352855; 38388542
- T748 phosphorylation: EFDSMMStV______ | process: endocytosis, induced; transcription, altered | note: Tyr701 and Thr748 phosphorylation are requiredfor LPS-induced TLR4 endocytosis;  T748A mutant Stat1 are resistant to LPS-induced lethality; T748A mutant macrophages show higher expression of Ifit1, Rsad2, and il10 | PMID 38621137

Protein type: DNA-binding; Transcription factor
UniProt: P42225
